Organism: Homo sapiens
EC: 1.14.13.39
Location: Cell membrane; Peripheral membrane protein; sarcolemma; Cell projection; dendritic spine
General function: Involved in oxidoreductase activity
Specific function: Produces nitric oxide (NO) which is a messenger molecule with diverse functions throughout the body. In the brain and peripheral nervous system, NO displays many properties of a neurotransmitter. Probably has nitrosylase activity and mediates cysteine S-nitrosylation of cytoplasmic target proteins such SRR.
Domains: NAD_binding_1 (PF00175), FAD_binding_1 (PF00667), Flavodoxin_1 (PF00258), NO_synthase (PF02898), PDZ (PF00595)

Reactions
reaction R00111 (experimental data)
reaction R00557 (experimental data)
reaction R00558 (experimental data)

Associated metabolites
L-Arginine; N(omega)-Hydroxyarginine; Nitric oxide; Calcium; FAD; Flavin mononucleotide (PMID 17139284, 17016423, 10592235); Heme; NADP; NADPH; Tetrahydrobiopterin (PMID 16216381); Dihydrobiopterin (PMID 16804678); Citrulline (PMID 10502685, 10681601, 10799481, 10945985, 10962148); D-Mannose (PMID 17139284, 17016423, 10592235); Oxygen; Water; Hydrogen Ion

Pathways
Alzheimer disease (map05010); Amyotrophic lateral sclerosis (map05014); Arginine and proline metabolism (map00330); Arginine and proline metabolism (map00330); Arginine: Glycine Amidinotransferase Deficiency (AGAT Deficiency) (SMP00362); Calcium signaling pathway (map04020); Circadian entrainment (map04713); Creatine deficiency, guanidinoacetate methyltransferase deficiency (SMP00504); Guanidinoacetate Methyltransferase Deficiency (GAMT Deficiency) (SMP00188); Hyperornithinemia with gyrate atrophy (HOGA) (SMP00505); Hyperornithinemia-hyperammonemia-homocitrullinuria [HHH-syndrome] (SMP00506); Hyperprolinemia Type I (SMP00361); Hyperprolinemia Type II (SMP00360); L-arginine:glycine amidinotransferase deficiency (SMP00507); Long-term depression (map04730); Ornithine Aminotransferase Deficiency (OAT Deficiency) (SMP00363); Phagosome (map04145); Prolidase Deficiency (PD) (SMP00207); Prolinemia Type II (SMP00208); Salivary secretion (map04970)

Gene Ontology
Biological process: neurotransmitter biosynthetic process; response to hypoxia; peptidyl-cysteine S-nitrosylation; striated muscle contraction; arginine catabolic process; nitric oxide biosynthetic process; regulation of sodium ion transport; blood coagulation; positive regulation of vasodilation; positive regulation of transcription from RNA polymerase II promoter; exogenous drug catabolic process; nitric oxide mediated signal transduction; negative regulation of blood pressure; response to heat; multicellular organismal response to stress; negative regulation of calcium ion transport; interaction with host; myoblast fusion; negative regulation of calcium ion transport into cytosol; negative regulation of hydrolase activity; negative regulation of potassium ion transport; phagosome maturation; positive regulation of guanylate cyclase activity; regulation of cardiac muscle contraction
Cellular component: cytosol; perinuclear region of cytoplasm; sarcolemma; cytoskeleton; dendritic spine; synapse; sarcoplasmic reticulum; photoreceptor inner segment
Function: ion binding; cation binding; metal ion binding; binding; nucleotide binding; catalytic activity; transition metal ion binding; nucleoside binding; purine nucleoside binding; adenyl nucleotide binding; protein binding; oxidoreductase activity; fad or fadh2 binding; iron ion binding; nadp or nadph binding; monooxygenase activity; oxidoreductase activity, acting on paired donors, with incorporation or reduction of molecular oxygen, nadh or nadph as one donor, and incorporation of one atom of oxygen; heme binding; fmn binding; calmodulin binding; nitric-oxide synthase activity
Molecular function: NADP binding; flavin adenine dinucleotide binding; iron ion binding; oxidoreductase activity; heme binding; FMN binding; NADPH-hemoprotein reductase activity; arginine binding; cadmium ion binding; nitric-oxide synthase activity; tetrahydrobiopterin binding
Process: metabolic process; nitrogen compound metabolic process; cellular nitrogen compound metabolic process; oxidation reduction; cellular nitrogen compound biosynthetic process; nitric oxide biosynthetic process

References
PMID 7528745, PMID 7515942, PMID 7678401, PMID 8879752, PMID 9111048

Protein: Nitric oxide synthase, brain (gene NOS1, UniProt P29475, HMDBP00928, locus 12q24.2-q24.31); also called Constitutive NOS, N-NOS, NC-NOS, NOS type I, Neuronal NOS, bNOS, nNOS, Peptidyl-cysteine S-nitrosylase NOS1